(R)-pantothenate biosynthesis in Brucella melitensis biotype 1 (strain ATCC 23456 / CCUG 17765 / NCTC 10094 / 16M)

Class: Cofactor biosynthesis

Sub-pathway: (R)-pantoate from 3-methyl-2-oxobutanoate
Step 1 of 2: 3-methyl-2-oxobutanoate hydroxymethyltransferase, gene panB (BMEI1592), UniProt P65654, EC 2.1.2.11
  (6R)-5,10-methylene-5,6,7,8-tetrahydrofolate + 3-methyl-2-oxobutanoate + H2O = 2-dehydropantoate + (6S)-5,6,7,8-tetrahydrofolate [RHEA:11824]
  Cofactors: Mg(2+)
  Location: Cytoplasm
  Evidence for the pathway: by sequence model

Sub-pathway: (R)-pantothenate from (R)-pantoate and beta-alanine
Step 1 of 1: Pantothenate synthetase, gene panC (BMEI1593), UniProt Q8YFC9, EC 6.3.2.1
  (R)-pantoate + beta-alanine + ATP = (R)-pantothenate + AMP + diphosphate + H(+) [RHEA:10912]
  Location: Cytoplasm
  Function: Catalyzes the condensation of pantoate with beta-alanine in an ATP-dependent reaction via a pantoyl-adenylate intermediate.
  Evidence for the pathway: by sequence model
